prostaglandin I3
Homo sapiens, Comparative Toxicogenomics Database, MeSH C034240

Interactions in context:
- prostaglandin I3 promotes the reaction [IL1B protein results in increased expression of PTGS2 protein] (PMID 12573452)
